Reactions with no subsystem in Homo sapiens
Subsystem of Bordbar2011_TissueSpecific-Hepatocyte_MetabolicNetwork (BioModels MODEL1111070001), a genome-scale metabolic model of Homo sapiens. It holds 30 reactions.

1. Biomass Demand, Human Hepatocyte (biosynthesis GAM) (Biomass_Hsa_Hep_26GAM)
   8e-06 1,2-Diacylglycerol, human hepatocyte + 0.5441 L-Alanine + 0.2995 L-Arginine + 0.2838 L-Asparagine + 0.3023 L-Aspartate + 26.4397 ATP + 1.6e-05 Cholesterol ester, hepatocyte + 0.03078 Cholesterol + 1e-06 cardiolipin, hepatocyte + 0.03444 CTP + 0.1332 L-Cysteine + 0.008488 dATP + 0.005659 dCTP + 0.005659 dGTP + 0.008488 dTTP + 8.5e-05 Average fatty acid, human hepatocyte + 0.3586 L-Glutamine + 0.3832 L-Glutamate + 0.6217 Glycine + 0.9399 Glycogen C6H10O5 + 0.03903 GTP + 20.3289 H2O + 0.1327 L-Histidine + 0.2778 L-Isoleucine + 0.5186 L-Leucine + 0.4557 L-Lysine + 0.1031 L-Methionine + 2.1e-05 Phosphatidate, Hepatocyte + 3e-05 Phosphatidylcholine, human hepatocyte + 2.8e-05 Phosphatidylethanolamine, human hepatocyte + 0.1863 L-Phenylalanine + 6e-06 phosphatidyl-1D-myo-inositol, human hepatocyte + 0.2967 L-Proline + 9e-06 Phosphatidylserine, human hepatocyte + 0.3292 L-Serine + 6e-06 Sphingomyelin, hepatocyte + 0.3292 L-Threonine + 2.1e-05 triglyceride, hepatocyte + 0.03431 L-Tryptophan + 0.1352 L-Tyrosine + 0.02067 UTP + 0.3649 L-Valine -> 26.4191 ADP + 26.4191 H+ + 26.4191 Phosphate + 0.1431 Diphosphate  (cytoplasm)

2. (R)-3-Hydroxybutanoate exchange (EX_3hbut_R_bl)
   (R)-3-Hydroxybutanoate [blood] -> 3hbut_R [extrasystem]

3. Choline exchange (EX_chol_bl)
   Choline [blood] <-> Choline C5H14NO [extrasystem]

4. Cholesterol ester, hepatocyte exchange (EX_cholse_Hsa_Hep_bl)
   Cholesterol ester, hepatocyte [blood] -> cholse_Hsa_Hep [extrasystem]

5. docosahexaenoate (C22:6, n-3) exchange (EX_dcshea3_bl)
   docosahexaenoate (C22:6, n-3) [blood] -> dcshea3 [extrasystem]

6. docosapentaenoate (C22:5, n-3) exchange (EX_dcspea3_bl)
   docosapentaenoate (C22:5, n-3) [blood] -> dcspea3 [extrasystem]

7. docosapentaenoate (C22:5, n-6) exchange (EX_dcspea6_bl)
   docosapentaenoate (C22:5, n-6) [blood] -> dcspea6 [extrasystem]

8. dodecanoate (C12:0) exchange (EX_ddca_bl)
   dodecanoate (C12:0) [blood] -> Dodecanoate (n-C12:0) [extrasystem]

9. Eicosanoate (n-C20:0) exchange (EX_ecsa_bl)
   Eicosanoate (n-C20:0) [blood] -> ecsa [extrasystem]

10. eicosenoate (C20:1, n-9) exchange (EX_ecsea9_bl)
   eicosenoate (C20:1, n-9) [blood] -> ecsea9 [extrasystem]

11. eicosapentaenoate (C20:5, n-3) exchange (EX_ecspea3_bl)
   eicosapentaenoate (C20:5, n-3) [blood] -> ecspea3 [extrasystem]

12. eicosatrienoate (C20:3, n-6) exchange (EX_ecstea6_bl)
   eicosatrienoate (C20:3, n-6) [blood] -> ecstea6 [extrasystem]

13. eicosatrienoate (C20:3,n-9) exchange (EX_ecstea9_bl)
   eicosatrienoate (C20:3,n-9) [blood] -> ecstea9 [extrasystem]

14. eicosatetraenoate (C20:4, n-3) exchange (EX_ecsttea3_bl)
   eicosatetraenoate (C20:4, n-3) [blood] -> ecsttea3 [extrasystem]

15. eicosatetraenoate (C20:4, n-6) exchange (EX_ecsttea6_bl)
   eicosatetraenoate (C20:4, n-6) [blood] -> ecsttea6 [extrasystem]

16. hexadecanoate (n-C16:0) exchange (EX_hdca_bl)
   hexadecanoate (n-C16:0) [blood] -> Hexadecanoate (n-C16:0) [extrasystem]

17. hexadecenoate (C16:1, n-7) exchange (EX_hdcea7_bl)
   hexadecenoate (C16:1, n-7) [blood] -> hdcea7 [extrasystem]

18. heptadecanoate (C17:0) exchange (EX_hpdca_bl)
   heptadecanoate (C17:0) [blood] -> Heptadecanoate C170 C17H33O2 [extrasystem]

19. octadecanoate (n-C18:0) exchange (EX_ocdca_bl)
   octadecanoate (n-C18:0) [blood] -> Octadecanoate (n-C18:0) [extrasystem]

20. octadecenoate (C18:1, n-9) exchange (EX_ocdcea9_bl)
   octadecenoate (C18:1, n-9) [blood] -> ocdcea9 [extrasystem]

21. octadecatrienoate (C18:3, n-3) exchange (EX_ocdctra3_bl)
   ocdctra3 [extrasystem] -> octadecatrienoate (C18:3, n-3) [blood]

22. octadecatrienoate (C18:3, n-6) exchange (EX_ocdctra6_bl)
   octadecatrienoate (C18:3, n-6) [blood] -> ocdctra6 [extrasystem]

23. octadecadienoate (C18:2, n-6) exchange (EX_ocddea6_bl)
   ocddea6 [extrasystem] -> octadecadienoate (C18:2, n-6) [blood]

24. ocosatetraenoate (C22:4, n-6) exchange (EX_ocsttea6_bl)
   ocosatetraenoate (C22:4, n-6) [blood] -> ocsttea6 [extrasystem]

25. Ornithine exchange (EX_orn_L_bl)
   L-Ornithine [blood] -> L Ornithine C5H13N2O2 [extrasystem]

26. (R)-Pantothenate exchange (EX_pnto_R_bl)
   (R)-Pantothenate [blood] -> pnto_R [extrasystem]

27. pentadecanoate (C15:0) exchange (EX_ptdca_bl)
   pentadecanoate (C15:0) [blood] -> Pentadecanoate C150 C15H29O2 [extrasystem]

28. tetradecanoate (C14:0) exchange (EX_ttdca_bl)
   tetradecanoate (C14:0) [blood] -> Tetradecanoate (n-C14:0) [extrasystem]

29. tetradecenoate (C14:1, n-7) exchange (EX_ttdcea7_bl)
   tetradecenoate (C14:1, n-7) [blood] -> ttdcea7 [extrasystem]

30. Urea exchange (EX_urea_bl)
   Urea [blood] -> Urea CH4N2O [extrasystem]